One subsystem of iCHOv1_DG44, a genome-scale metabolic model of Cricetulus griseus: 4 reactions and 1 gene.
The model file names no subsystems; reactions are grouped by the subsystem or pathway that their identifiers have in BiGG, VMH, KEGG or MetaCyc, so a group may be only a fragment of its pathway.

1. Fatty acid  CoA ligase  tetradecanoate
   ATP + CoA + Tetradecanoate (n-C14:0) → AMP + Diphosphate + Tetradecanoyl-CoA (n-C14:0CoA)  (cytosol)
   Genes: Acsl3

2. Acyl CoA oxidase  decanoyl CoA   peroxisomal
   Decanoyl-CoA (n-C10:0CoA) + O2 → Trans-Dec-2-enoyl-CoA + Hydrogen peroxide  (peroxisome/glyoxysome)

3. 3 hydroxyacyl CoA dehydratase  3 hydroxydecanoyl CoA   peroxisomal, EC 4.2.1.17, 4.2.1.74
   Trans-Dec-2-enoyl-CoA + H2O → (S)-3-Hydroxydecanoyl-CoA  (peroxisome/glyoxysome)

4. 3 hydroxyacyl CoA dehydrogenase  3 oxodecanoyl CoA   peroxisomal, EC 1.1.1.35, 1.1.1.211
   (S)-3-Hydroxydecanoyl-CoA + NAD+ → 3-Oxodecanoyl-CoA + H+ + NADH  (peroxisome/glyoxysome)

Subsystem: Fatty Acid Degradation